Caption: A revised model of the pheromone response, HOG, and pseudohyphal growth pathways. The diagram shows feedback regulation of the Sho1p branch of the HOG pathway by Hog1p. Ste50p and Ste20p are shown as components of both the pheromone response and HOG pathways. Sho1p is shown as a sensor for both the pseudohyphal growth and HOG pathways. Processes that occur inappropriately in hog1 mutants (osmolarity-induced cross talk to the pheromone response pathway and hyperpseudohyphal growth) are shown as broken lines.
Paper: The Hog1 MAPK prevents cross talk between the HOG and pheromone response MAPK pathways in Saccharomyces cerevisiae. Sean M. O’Rourke, et al. Genes Dev. 1998 Sep 15;12(18):2874-2886. PMC317168, F7
Pathway figure: Pheromone response, HOG, and pseudohyphal growth pathways
